RHEA:13549: fucose-1-phosphate guanylyltransferase

Enzyme classification: EC 2.7.7.30, fucose-1-phosphate guanylyltransferase
Equation: beta-L-fucose 1-phosphate + GTP + H(+) = GDP-beta-L-fucose + diphosphate
Left side:
- beta-L-fucose 1-phosphate [β-L-fucose 1-phosphate(2−)]: CHEBI:57268; formula C6H11O8P, charge -2; SMILES C[C@@H]1O[C@H](OP(=O)([O-])[O-])[C@@H](O)[C@H](O)[C@@H]1O
- GTP [GTP(4−)]: CHEBI:37565; formula C10H12N5O14P3, charge -4; SMILES Nc1nc2c(ncn2[C@@H]2O[C@H](COP(=O)([O-])OP(=O)([O-])OP(=O)([O-])[O-])[C@@H](O)[C@H]2O)c(=O)[nH]1
- H(+) [hydron]: CHEBI:15378; formula H, charge 1; SMILES [H+]
Right side:
- GDP-beta-L-fucose [GDP-β-L-fucose(2−)]: CHEBI:57273; formula C16H23N5O15P2, charge -2; SMILES C[C@@H]1O[C@H](OP(=O)([O-])OP(=O)([O-])OC[C@H]2O[C@@H](n3cnc4c(=O)[nH]c(N)nc43)[C@H](O)[C@@H]2O)[C@@H](O)[C@H](O)[C@@H]1O
- diphosphate [diphosphate(3−)]: CHEBI:33019; formula HO7P2, charge -3; SMILES O=P([O-])([O-])OP(=O)([O-])O
Reaction SMILES (left to right): C[C@@H]1O[C@H](OP(=O)([O-])[O-])[C@@H](O)[C@H](O)[C@@H]1O.NC1=NC2=C(N=CN2[C@@H]2O[C@H](COP(=O)([O-])OP(=O)([O-])OP(=O)([O-])[O-])[C@@H](O)[C@H]2O)C(=O)N1.[H+]>>C[C@@H]1O[C@H](OP(=O)([O-])OP(=O)([O-])OC[C@H]2O[C@@H](N3/C=N\C4=C3N=C(N)NC4=O)[C@H](O)[C@@H]2O)[C@@H](O)[C@H](O)[C@@H]1O.O=P([O-])([O-])OP(=O)([O-])O
Status: approved, chemically balanced.
Gene Ontology function: GO:0047341 fucose-1-phosphate guanylyltransferase activity
Cross-references: MetaCyc 2.7.7.30-RXN; Reactome R-HSA-6787533.4; KEGG R01951

Enzymes curated in Swiss-Prot (4 proteins, 4 organisms):
- Arabidopsis thaliana (Mouse-ear cress): FKGP, Bifunctional fucokinase/GDP-fucose pyrophosphorylase (Q9LNJ9; experimental; PMID:18199744)
- Bacteroides fragilis: fkp, L-fucokinase/L-fucose-1-P guanylyltransferase (Q58T34; physiological direction left-to-right; experimental; PMID:30242642)
- Homo sapiens (Human): FPGT, Fucose-1-phosphate guanylyltransferase (O14772; physiological direction left-to-right; experimental; PMID:9804772)
- Mus musculus (Mouse): Fpgt, Fucose-1-phosphate guanylyltransferase (G5E8F4; physiological direction left-to-right; experimental; PMID:14686921)

Literature: PMID:18199744
